Organism: Bos taurus

Pathways
De Novo Triacylglycerol Biosynthesis TG(15:0/20:1(11Z)/22:5(7Z,10Z,13Z,16Z,19Z)) (SMP0073747); De Novo Triacylglycerol Biosynthesis TG(15:0/20:1(11Z)/22:6(4Z,7Z,10Z,13Z,16Z,19Z)) (SMP0073748); De Novo Triacylglycerol Biosynthesis TG(15:0/20:1(11Z)/24:0) (SMP0073749); De Novo Triacylglycerol Biosynthesis TG(15:0/20:1(11Z)/24:1(15Z)) (SMP0073750); De Novo Triacylglycerol Biosynthesis TG(15:0/20:2(11Z,14Z)/20:2(11Z,14Z)) (SMP0073751); De Novo Triacylglycerol Biosynthesis TG(15:0/20:2(11Z,14Z)/20:3(5Z,8Z,11Z)) (SMP0073752); De Novo Triacylglycerol Biosynthesis TG(15:0/20:2(11Z,14Z)/20:3(8Z,11Z,14Z)) (SMP0073753); De Novo Triacylglycerol Biosynthesis TG(15:0/20:2(11Z,14Z)/20:4(5Z,8Z,11Z,14Z)) (SMP0073754); De Novo Triacylglycerol Biosynthesis TG(15:0/20:2(11Z,14Z)/20:4(8Z,11Z,14Z,17Z)) (SMP0073755); De Novo Triacylglycerol Biosynthesis TG(15:0/20:2(11Z,14Z)/20:5(5Z,8Z,11Z,14Z,17Z)) (SMP0073756); De Novo Triacylglycerol Biosynthesis TG(15:0/20:2(11Z,14Z)/22:0) (SMP0073757); De Novo Triacylglycerol Biosynthesis TG(15:0/20:2(11Z,14Z)/22:1(13Z)) (SMP0073758); De Novo Triacylglycerol Biosynthesis TG(15:0/20:2(11Z,14Z)/22:2(13Z,16Z)) (SMP0073759); De Novo Triacylglycerol Biosynthesis TG(15:0/20:2(11Z,14Z)/22:4(7Z,10Z,13Z,16Z)) (SMP0073760); De Novo Triacylglycerol Biosynthesis TG(15:0/20:2(11Z,14Z)/22:5(4Z,7Z,10Z,13Z,16Z)) (SMP0073761); De Novo Triacylglycerol Biosynthesis TG(15:0/20:2(11Z,14Z)/22:5(7Z,10Z,13Z,16Z,19Z)) (SMP0073762); De Novo Triacylglycerol Biosynthesis TG(15:0/20:2(11Z,14Z)/22:6(4Z,7Z,10Z,13Z,16Z,19Z)) (SMP0073763); De Novo Triacylglycerol Biosynthesis TG(15:0/20:2(11Z,14Z)/24:0) (SMP0073764); De Novo Triacylglycerol Biosynthesis TG(15:0/20:2(11Z,14Z)/24:1(15Z)) (SMP0073765); De Novo Triacylglycerol Biosynthesis TG(15:0/20:3(5Z,8Z,11Z)/20:3(5Z,8Z,11Z)) (SMP0073766); De Novo Triacylglycerol Biosynthesis TG(15:0/20:3(5Z,8Z,11Z)/20:3(8Z,11Z,14Z)) (SMP0073767); De Novo Triacylglycerol Biosynthesis TG(15:0/20:3(5Z,8Z,11Z)/20:4(5Z,8Z,11Z,14Z)) (SMP0073768); De Novo Triacylglycerol Biosynthesis TG(15:0/20:3(5Z,8Z,11Z)/20:4(8Z,11Z,14Z,17Z)) (SMP0073769); De Novo Triacylglycerol Biosynthesis TG(15:0/20:3(5Z,8Z,11Z)/20:5(5Z,8Z,11Z,14Z,17Z)) (SMP0073770); De Novo Triacylglycerol Biosynthesis TG(15:0/20:3(5Z,8Z,11Z)/22:0) (SMP0073771); De Novo Triacylglycerol Biosynthesis TG(15:0/20:3(5Z,8Z,11Z)/22:1(13Z)) (SMP0073772); De Novo Triacylglycerol Biosynthesis TG(15:0/20:3(5Z,8Z,11Z)/22:2(13Z,16Z)) (SMP0073773); De Novo Triacylglycerol Biosynthesis TG(15:0/20:3(5Z,8Z,11Z)/22:4(7Z,10Z,13Z,16Z)) (SMP0073774); De Novo Triacylglycerol Biosynthesis TG(15:0/20:3(5Z,8Z,11Z)/22:5(4Z,7Z,10Z,13Z,16Z)) (SMP0073775); De Novo Triacylglycerol Biosynthesis TG(15:0/20:3(5Z,8Z,11Z)/22:5(7Z,10Z,13Z,16Z,19Z)) (SMP0073776); De Novo Triacylglycerol Biosynthesis TG(15:0/20:3(5Z,8Z,11Z)/22:6(4Z,7Z,10Z,13Z,16Z,19Z)) (SMP0073777); De Novo Triacylglycerol Biosynthesis TG(15:0/20:3(5Z,8Z,11Z)/24:0) (SMP0073778); De Novo Triacylglycerol Biosynthesis TG(15:0/20:3(5Z,8Z,11Z)/24:1(15Z)) (SMP0073779); De Novo Triacylglycerol Biosynthesis TG(15:0/20:3(8Z,11Z,14Z)/20:3(8Z,11Z,14Z)) (SMP0073780); De Novo Triacylglycerol Biosynthesis TG(15:0/20:3(8Z,11Z,14Z)/20:4(5Z,8Z,11Z,14Z)) (SMP0073781); De Novo Triacylglycerol Biosynthesis TG(15:0/20:3(8Z,11Z,14Z)/20:4(8Z,11Z,14Z,17Z)) (SMP0073782); De Novo Triacylglycerol Biosynthesis TG(15:0/20:3(8Z,11Z,14Z)/20:5(5Z,8Z,11Z,14Z,17Z)) (SMP0073783); De Novo Triacylglycerol Biosynthesis TG(15:0/20:3(8Z,11Z,14Z)/22:0) (SMP0073784); De Novo Triacylglycerol Biosynthesis TG(15:0/20:3(8Z,11Z,14Z)/22:1(13Z)) (SMP0073785); De Novo Triacylglycerol Biosynthesis TG(15:0/20:3(8Z,11Z,14Z)/22:2(13Z,16Z)) (SMP0073786); De Novo Triacylglycerol Biosynthesis TG(15:0/20:3(8Z,11Z,14Z)/22:4(7Z,10Z,13Z,16Z)) (SMP0073787); De Novo Triacylglycerol Biosynthesis TG(15:0/20:3(8Z,11Z,14Z)/22:5(4Z,7Z,10Z,13Z,16Z)) (SMP0073788); De Novo Triacylglycerol Biosynthesis TG(15:0/20:3(8Z,11Z,14Z)/22:5(7Z,10Z,13Z,16Z,19Z)) (SMP0073789); De Novo Triacylglycerol Biosynthesis TG(15:0/20:3(8Z,11Z,14Z)/22:6(4Z,7Z,10Z,13Z,16Z,19Z)) (SMP0073790); De Novo Triacylglycerol Biosynthesis TG(15:0/20:3(8Z,11Z,14Z)/24:0) (SMP0073791); De Novo Triacylglycerol Biosynthesis TG(15:0/20:3(8Z,11Z,14Z)/24:1(15Z)) (SMP0073792); De Novo Triacylglycerol Biosynthesis TG(15:0/20:4(5Z,8Z,11Z,14Z)/20:4(5Z,8Z,11Z,14Z)) (SMP0073793); De Novo Triacylglycerol Biosynthesis TG(15:0/20:4(5Z,8Z,11Z,14Z)/20:4(8Z,11Z,14Z,17Z)) (SMP0073794); De Novo Triacylglycerol Biosynthesis TG(15:0/20:4(5Z,8Z,11Z,14Z)/20:5(5Z,8Z,11Z,14Z,17Z)) (SMP0073795); De Novo Triacylglycerol Biosynthesis TG(15:0/20:4(5Z,8Z,11Z,14Z)/22:0) (SMP0073796); De Novo Triacylglycerol Biosynthesis TG(15:0/20:4(5Z,8Z,11Z,14Z)/22:1(13Z)) (SMP0073797); De Novo Triacylglycerol Biosynthesis TG(15:0/20:4(5Z,8Z,11Z,14Z)/22:2(13Z,16Z)) (SMP0073798); De Novo Triacylglycerol Biosynthesis TG(15:0/20:4(5Z,8Z,11Z,14Z)/22:4(7Z,10Z,13Z,16Z)) (SMP0073799); De Novo Triacylglycerol Biosynthesis TG(15:0/20:4(5Z,8Z,11Z,14Z)/22:5(4Z,7Z,10Z,13Z,16Z)) (SMP0073800); De Novo Triacylglycerol Biosynthesis TG(15:0/20:4(5Z,8Z,11Z,14Z)/22:5(7Z,10Z,13Z,16Z,19Z)) (SMP0073801); De Novo Triacylglycerol Biosynthesis TG(15:0/20:4(5Z,8Z,11Z,14Z)/22:6(4Z,7Z,10Z,13Z,16Z,19Z)) (SMP0073802); De Novo Triacylglycerol Biosynthesis TG(15:0/20:4(5Z,8Z,11Z,14Z)/24:0) (SMP0073803); De Novo Triacylglycerol Biosynthesis TG(15:0/20:4(5Z,8Z,11Z,14Z)/24:1(15Z)) (SMP0073804); De Novo Triacylglycerol Biosynthesis TG(15:0/20:4(8Z,11Z,14Z,17Z)/20:4(8Z,11Z,14Z,17Z)) (SMP0073805); De Novo Triacylglycerol Biosynthesis TG(15:0/20:4(8Z,11Z,14Z,17Z)/20:5(5Z,8Z,11Z,14Z,17Z)) (SMP0073806); De Novo Triacylglycerol Biosynthesis TG(15:0/20:4(8Z,11Z,14Z,17Z)/22:0) (SMP0073807); De Novo Triacylglycerol Biosynthesis TG(15:0/20:4(8Z,11Z,14Z,17Z)/22:1(13Z)) (SMP0073808); De Novo Triacylglycerol Biosynthesis TG(15:0/20:4(8Z,11Z,14Z,17Z)/22:2(13Z,16Z)) (SMP0073809); De Novo Triacylglycerol Biosynthesis TG(15:0/20:4(8Z,11Z,14Z,17Z)/22:4(7Z,10Z,13Z,16Z)) (SMP0073810); De Novo Triacylglycerol Biosynthesis TG(15:0/20:4(8Z,11Z,14Z,17Z)/22:5(4Z,7Z,10Z,13Z,16Z)) (SMP0073811); De Novo Triacylglycerol Biosynthesis TG(15:0/20:4(8Z,11Z,14Z,17Z)/22:5(7Z,10Z,13Z,16Z,19Z)) (SMP0073812); De Novo Triacylglycerol Biosynthesis TG(15:0/20:4(8Z,11Z,14Z,17Z)/22:6(4Z,7Z,10Z,13Z,16Z,19Z)) (SMP0073813); De Novo Triacylglycerol Biosynthesis TG(15:0/20:4(8Z,11Z,14Z,17Z)/24:0) (SMP0073814); De Novo Triacylglycerol Biosynthesis TG(15:0/20:4(8Z,11Z,14Z,17Z)/24:1(15Z)) (SMP0073815); De Novo Triacylglycerol Biosynthesis TG(15:0/20:5(5Z,8Z,11Z,14Z,17Z)/20:5(5Z,8Z,11Z,14Z,17Z)) (SMP0073816); De Novo Triacylglycerol Biosynthesis TG(15:0/20:5(5Z,8Z,11Z,14Z,17Z)/22:0) (SMP0073817); De Novo Triacylglycerol Biosynthesis TG(15:0/20:5(5Z,8Z,11Z,14Z,17Z)/22:1(13Z)) (SMP0073818); De Novo Triacylglycerol Biosynthesis TG(15:0/20:5(5Z,8Z,11Z,14Z,17Z)/22:2(13Z,16Z)) (SMP0073819); De Novo Triacylglycerol Biosynthesis TG(15:0/20:5(5Z,8Z,11Z,14Z,17Z)/22:4(7Z,10Z,13Z,16Z)) (SMP0073820); De Novo Triacylglycerol Biosynthesis TG(15:0/20:5(5Z,8Z,11Z,14Z,17Z)/22:5(4Z,7Z,10Z,13Z,16Z)) (SMP0073821); De Novo Triacylglycerol Biosynthesis TG(15:0/20:5(5Z,8Z,11Z,14Z,17Z)/22:5(7Z,10Z,13Z,16Z,19Z)) (SMP0073822); De Novo Triacylglycerol Biosynthesis TG(15:0/20:5(5Z,8Z,11Z,14Z,17Z)/22:6(4Z,7Z,10Z,13Z,16Z,19Z)) (SMP0073823); De Novo Triacylglycerol Biosynthesis TG(15:0/20:5(5Z,8Z,11Z,14Z,17Z)/24:0) (SMP0073824); De Novo Triacylglycerol Biosynthesis TG(15:0/20:5(5Z,8Z,11Z,14Z,17Z)/24:1(15Z)) (SMP0073825); De Novo Triacylglycerol Biosynthesis TG(15:0/22:0/22:0) (SMP0073826); De Novo Triacylglycerol Biosynthesis TG(15:0/22:0/22:1(13Z)) (SMP0073827); De Novo Triacylglycerol Biosynthesis TG(15:0/22:0/22:2(13Z,16Z)) (SMP0073828); De Novo Triacylglycerol Biosynthesis TG(15:0/22:0/22:4(7Z,10Z,13Z,16Z)) (SMP0073829); De Novo Triacylglycerol Biosynthesis TG(15:0/22:0/22:5(4Z,7Z,10Z,13Z,16Z)) (SMP0073830); De Novo Triacylglycerol Biosynthesis TG(15:0/22:0/22:5(7Z,10Z,13Z,16Z,19Z)) (SMP0073831); De Novo Triacylglycerol Biosynthesis TG(15:0/22:0/22:6(4Z,7Z,10Z,13Z,16Z,19Z)) (SMP0073832); De Novo Triacylglycerol Biosynthesis TG(15:0/22:0/24:0) (SMP0073833); De Novo Triacylglycerol Biosynthesis TG(15:0/22:0/24:1(15Z)) (SMP0073834); De Novo Triacylglycerol Biosynthesis TG(15:0/22:1(13Z)/22:1(13Z)) (SMP0073835); De Novo Triacylglycerol Biosynthesis TG(15:0/22:1(13Z)/22:2(13Z,16Z)) (SMP0073836); De Novo Triacylglycerol Biosynthesis TG(15:0/22:1(13Z)/22:4(7Z,10Z,13Z,16Z)) (SMP0073837); De Novo Triacylglycerol Biosynthesis TG(15:0/22:1(13Z)/22:5(4Z,7Z,10Z,13Z,16Z)) (SMP0073838); De Novo Triacylglycerol Biosynthesis TG(15:0/22:1(13Z)/22:5(7Z,10Z,13Z,16Z,19Z)) (SMP0073839); De Novo Triacylglycerol Biosynthesis TG(15:0/22:1(13Z)/22:6(4Z,7Z,10Z,13Z,16Z,19Z)) (SMP0073840); De Novo Triacylglycerol Biosynthesis TG(15:0/22:1(13Z)/24:0) (SMP0073841); De Novo Triacylglycerol Biosynthesis TG(15:0/22:1(13Z)/24:1(15Z)) (SMP0073842); De Novo Triacylglycerol Biosynthesis TG(15:0/22:2(13Z,16Z)/22:2(13Z,16Z)) (SMP0073843); De Novo Triacylglycerol Biosynthesis TG(15:0/22:2(13Z,16Z)/22:4(7Z,10Z,13Z,16Z)) (SMP0073844); De Novo Triacylglycerol Biosynthesis TG(15:0/22:2(13Z,16Z)/22:5(4Z,7Z,10Z,13Z,16Z)) (SMP0073845); De Novo Triacylglycerol Biosynthesis TG(15:0/22:2(13Z,16Z)/22:5(7Z,10Z,13Z,16Z,19Z)) (SMP0073846); De Novo Triacylglycerol Biosynthesis TG(15:0/22:2(13Z,16Z)/22:6(4Z,7Z,10Z,13Z,16Z,19Z)) (SMP0073847); De Novo Triacylglycerol Biosynthesis TG(15:0/22:2(13Z,16Z)/24:0) (SMP0073848); De Novo Triacylglycerol Biosynthesis TG(15:0/22:2(13Z,16Z)/24:1(15Z)) (SMP0073849); De Novo Triacylglycerol Biosynthesis TG(15:0/22:4(7Z,10Z,13Z,16Z)/22:4(7Z,10Z,13Z,16Z)) (SMP0073850); De Novo Triacylglycerol Biosynthesis TG(15:0/22:4(7Z,10Z,13Z,16Z)/22:5(4Z,7Z,10Z,13Z,16Z)) (SMP0073851); De Novo Triacylglycerol Biosynthesis TG(15:0/22:4(7Z,10Z,13Z,16Z)/22:5(7Z,10Z,13Z,16Z,19Z)) (SMP0073852); De Novo Triacylglycerol Biosynthesis TG(15:0/22:4(7Z,10Z,13Z,16Z)/22:6(4Z,7Z,10Z,13Z,16Z,19Z)) (SMP0073853); De Novo Triacylglycerol Biosynthesis TG(15:0/22:4(7Z,10Z,13Z,16Z)/24:0) (SMP0073854); De Novo Triacylglycerol Biosynthesis TG(15:0/22:4(7Z,10Z,13Z,16Z)/24:1(15Z)) (SMP0073855); De Novo Triacylglycerol Biosynthesis TG(15:0/22:5(4Z,7Z,10Z,13Z,16Z)/22:5(4Z,7Z,10Z,13Z,16Z)) (SMP0073856); De Novo Triacylglycerol Biosynthesis TG(15:0/22:5(4Z,7Z,10Z,13Z,16Z)/22:5(7Z,10Z,13Z,16Z,19Z)) (SMP0073857); De Novo Triacylglycerol Biosynthesis TG(15:0/22:5(4Z,7Z,10Z,13Z,16Z)/22:6(4Z,7Z,10Z,13Z,16Z,19Z)) (SMP0073858); De Novo Triacylglycerol Biosynthesis TG(15:0/22:5(4Z,7Z,10Z,13Z,16Z)/24:0) (SMP0073859); De Novo Triacylglycerol Biosynthesis TG(15:0/22:5(4Z,7Z,10Z,13Z,16Z)/24:1(15Z)) (SMP0073860); De Novo Triacylglycerol Biosynthesis TG(15:0/22:5(7Z,10Z,13Z,16Z,19Z)/22:5(7Z,10Z,13Z,16Z,19Z)) (SMP0073861); De Novo Triacylglycerol Biosynthesis TG(15:0/22:5(7Z,10Z,13Z,16Z,19Z)/22:6(4Z,7Z,10Z,13Z,16Z,19Z)) (SMP0073862); De Novo Triacylglycerol Biosynthesis TG(15:0/22:5(7Z,10Z,13Z,16Z,19Z)/24:0) (SMP0073863); De Novo Triacylglycerol Biosynthesis TG(15:0/22:5(7Z,10Z,13Z,16Z,19Z)/24:1(15Z)) (SMP0073864); De Novo Triacylglycerol Biosynthesis TG(15:0/22:6(4Z,7Z,10Z,13Z,16Z,19Z)/22:6(4Z,7Z,10Z,13Z,16Z,19Z)) (SMP0073865); De Novo Triacylglycerol Biosynthesis TG(15:0/22:6(4Z,7Z,10Z,13Z,16Z,19Z)/24:0) (SMP0073866); De Novo Triacylglycerol Biosynthesis TG(15:0/22:6(4Z,7Z,10Z,13Z,16Z,19Z)/24:1(15Z)) (SMP0073867); De Novo Triacylglycerol Biosynthesis TG(15:0/24:0/24:0) (SMP0073868); De Novo Triacylglycerol Biosynthesis TG(15:0/24:0/24:1(15Z)) (SMP0073869); De Novo Triacylglycerol Biosynthesis TG(15:0/24:1(15Z)/24:1(15Z)) (SMP0073870); De Novo Triacylglycerol Biosynthesis TG(16:0/16:0/16:0) (SMP0073871); De Novo Triacylglycerol Biosynthesis TG(16:0/16:0/16:1(9Z)) (SMP0073872); De Novo Triacylglycerol Biosynthesis TG(16:0/16:0/18:0) (SMP0073873); De Novo Triacylglycerol Biosynthesis TG(16:0/16:0/18:1(11Z)) (SMP0073874); De Novo Triacylglycerol Biosynthesis TG(16:0/16:0/18:1(9Z)) (SMP0073875); De Novo Triacylglycerol Biosynthesis TG(16:0/16:0/18:2(9Z,12Z)) (SMP0073876); De Novo Triacylglycerol Biosynthesis TG(16:0/16:0/18:3(6Z,9Z,12Z)) (SMP0073877); De Novo Triacylglycerol Biosynthesis TG(16:0/16:0/18:3(9Z,12Z,15Z)) (SMP0073878); De Novo Triacylglycerol Biosynthesis TG(16:0/16:0/18:4(6Z,9Z,12Z,15Z)) (SMP0073879); De Novo Triacylglycerol Biosynthesis TG(16:0/16:0/20:0) (SMP0073880); De Novo Triacylglycerol Biosynthesis TG(16:0/16:0/20:1(11Z)) (SMP0073881); De Novo Triacylglycerol Biosynthesis TG(16:0/16:0/20:2(11Z,14Z)) (SMP0073882); De Novo Triacylglycerol Biosynthesis TG(16:0/16:0/20:3(5Z,8Z,11Z)) (SMP0073883); De Novo Triacylglycerol Biosynthesis TG(16:0/16:0/20:3(8Z,11Z,14Z)) (SMP0073884); De Novo Triacylglycerol Biosynthesis TG(16:0/16:0/20:4(5Z,8Z,11Z,14Z)) (SMP0073885); De Novo Triacylglycerol Biosynthesis TG(16:0/16:0/20:4(8Z,11Z,14Z,17Z)) (SMP0073886); De Novo Triacylglycerol Biosynthesis TG(16:0/16:0/20:5(5Z,8Z,11Z,14Z,17Z)) (SMP0073887); De Novo Triacylglycerol Biosynthesis TG(16:0/16:0/22:0) (SMP0073888); De Novo Triacylglycerol Biosynthesis TG(16:0/16:0/22:1(13Z)) (SMP0073889); De Novo Triacylglycerol Biosynthesis TG(16:0/16:0/22:2(13Z,16Z)) (SMP0073890); De Novo Triacylglycerol Biosynthesis TG(16:0/16:0/22:4(7Z,10Z,13Z,16Z)) (SMP0073891); De Novo Triacylglycerol Biosynthesis TG(16:0/16:0/22:5(4Z,7Z,10Z,13Z,16Z)) (SMP0073892); De Novo Triacylglycerol Biosynthesis TG(16:0/16:0/22:5(7Z,10Z,13Z,16Z,19Z)) (SMP0073893); De Novo Triacylglycerol Biosynthesis TG(16:0/16:0/22:6(4Z,7Z,10Z,13Z,16Z,19Z)) (SMP0073894); De Novo Triacylglycerol Biosynthesis TG(16:0/16:0/24:0) (SMP0073895); De Novo Triacylglycerol Biosynthesis TG(16:0/16:0/24:1(15Z)) (SMP0073896); De Novo Triacylglycerol Biosynthesis TG(16:0/16:1(9Z)/16:1(9Z)) (SMP0073897); De Novo Triacylglycerol Biosynthesis TG(16:0/16:1(9Z)/18:0) (SMP0073898); De Novo Triacylglycerol Biosynthesis TG(16:0/16:1(9Z)/18:1(11Z)) (SMP0073899); De Novo Triacylglycerol Biosynthesis TG(16:0/16:1(9Z)/18:1(9Z)) (SMP0073900); De Novo Triacylglycerol Biosynthesis TG(16:0/16:1(9Z)/18:2(9Z,12Z)) (SMP0073901); De Novo Triacylglycerol Biosynthesis TG(16:0/16:1(9Z)/18:3(6Z,9Z,12Z)) (SMP0073902); De Novo Triacylglycerol Biosynthesis TG(16:0/16:1(9Z)/18:3(9Z,12Z,15Z)) (SMP0073903); De Novo Triacylglycerol Biosynthesis TG(16:0/16:1(9Z)/18:4(6Z,9Z,12Z,15Z)) (SMP0073904); De Novo Triacylglycerol Biosynthesis TG(16:0/16:1(9Z)/20:0) (SMP0073905); De Novo Triacylglycerol Biosynthesis TG(16:0/16:1(9Z)/20:1(11Z)) (SMP0073906); De Novo Triacylglycerol Biosynthesis TG(16:0/16:1(9Z)/20:2(11Z,14Z)) (SMP0073907); De Novo Triacylglycerol Biosynthesis TG(16:0/16:1(9Z)/20:3(5Z,8Z,11Z)) (SMP0073908); De Novo Triacylglycerol Biosynthesis TG(16:0/16:1(9Z)/20:3(8Z,11Z,14Z)) (SMP0073909); De Novo Triacylglycerol Biosynthesis TG(16:0/16:1(9Z)/20:4(5Z,8Z,11Z,14Z)) (SMP0073910); De Novo Triacylglycerol Biosynthesis TG(16:0/16:1(9Z)/20:4(8Z,11Z,14Z,17Z)) (SMP0073911); De Novo Triacylglycerol Biosynthesis TG(16:0/16:1(9Z)/20:5(5Z,8Z,11Z,14Z,17Z)) (SMP0073912); De Novo Triacylglycerol Biosynthesis TG(16:0/16:1(9Z)/22:0) (SMP0073913); De Novo Triacylglycerol Biosynthesis TG(16:0/16:1(9Z)/22:1(13Z)) (SMP0073914); De Novo Triacylglycerol Biosynthesis TG(16:0/16:1(9Z)/22:2(13Z,16Z)) (SMP0073915); De Novo Triacylglycerol Biosynthesis TG(16:0/16:1(9Z)/22:4(7Z,10Z,13Z,16Z)) (SMP0073916); De Novo Triacylglycerol Biosynthesis TG(16:0/16:1(9Z)/22:5(4Z,7Z,10Z,13Z,16Z)) (SMP0073917); De Novo Triacylglycerol Biosynthesis TG(16:0/16:1(9Z)/22:5(7Z,10Z,13Z,16Z,19Z)) (SMP0073918); De Novo Triacylglycerol Biosynthesis TG(16:0/16:1(9Z)/22:6(4Z,7Z,10Z,13Z,16Z,19Z)) (SMP0073919); De Novo Triacylglycerol Biosynthesis TG(16:0/16:1(9Z)/24:0) (SMP0073920); De Novo Triacylglycerol Biosynthesis TG(16:0/16:1(9Z)/24:1(15Z)) (SMP0073921); De Novo Triacylglycerol Biosynthesis TG(16:0/18:0/18:0) (SMP0073922); De Novo Triacylglycerol Biosynthesis TG(16:0/18:0/18:1(11Z)) (SMP0073923); De Novo Triacylglycerol Biosynthesis TG(16:0/18:0/18:1(9Z)) (SMP0073924); De Novo Triacylglycerol Biosynthesis TG(16:0/18:0/18:2(9Z,12Z)) (SMP0073925); De Novo Triacylglycerol Biosynthesis TG(16:0/18:0/18:3(6Z,9Z,12Z)) (SMP0073926); De Novo Triacylglycerol Biosynthesis TG(16:0/18:0/18:3(9Z,12Z,15Z)) (SMP0073927); De Novo Triacylglycerol Biosynthesis TG(16:0/18:0/18:4(6Z,9Z,12Z,15Z)) (SMP0073928); De Novo Triacylglycerol Biosynthesis TG(16:0/18:0/20:0) (SMP0073929); De Novo Triacylglycerol Biosynthesis TG(16:0/18:0/20:1(11Z)) (SMP0073930); De Novo Triacylglycerol Biosynthesis TG(16:0/18:0/20:2(11Z,14Z)) (SMP0073931); De Novo Triacylglycerol Biosynthesis TG(16:0/18:0/20:3(5Z,8Z,11Z)) (SMP0073932); De Novo Triacylglycerol Biosynthesis TG(16:0/18:0/20:3(8Z,11Z,14Z)) (SMP0073933); De Novo Triacylglycerol Biosynthesis TG(16:0/18:0/20:4(5Z,8Z,11Z,14Z)) (SMP0073934); De Novo Triacylglycerol Biosynthesis TG(16:0/18:0/20:4(8Z,11Z,14Z,17Z)) (SMP0073935); De Novo Triacylglycerol Biosynthesis TG(16:0/18:0/20:5(5Z,8Z,11Z,14Z,17Z)) (SMP0073936); De Novo Triacylglycerol Biosynthesis TG(16:0/18:0/22:0) (SMP0073937); De Novo Triacylglycerol Biosynthesis TG(16:0/18:0/22:1(13Z)) (SMP0073938); De Novo Triacylglycerol Biosynthesis TG(16:0/18:0/22:2(13Z,16Z)) (SMP0073939); De Novo Triacylglycerol Biosynthesis TG(16:0/18:0/22:4(7Z,10Z,13Z,16Z)) (SMP0073940); De Novo Triacylglycerol Biosynthesis TG(16:0/18:0/22:5(4Z,7Z,10Z,13Z,16Z)) (SMP0073941); De Novo Triacylglycerol Biosynthesis TG(16:0/18:0/22:5(7Z,10Z,13Z,16Z,19Z)) (SMP0073942); De Novo Triacylglycerol Biosynthesis TG(16:0/18:0/22:6(4Z,7Z,10Z,13Z,16Z,19Z)) (SMP0073943); De Novo Triacylglycerol Biosynthesis TG(16:0/18:0/24:0) (SMP0073944); De Novo Triacylglycerol Biosynthesis TG(16:0/18:0/24:1(15Z)) (SMP0073945); De Novo Triacylglycerol Biosynthesis TG(16:0/18:1(11Z)/18:1(11Z)) (SMP0073946); De Novo Triacylglycerol Biosynthesis TG(16:0/18:1(11Z)/18:1(9Z)) (SMP0073947); De Novo Triacylglycerol Biosynthesis TG(16:0/18:1(11Z)/18:2(9Z,12Z)) (SMP0073948); De Novo Triacylglycerol Biosynthesis TG(16:0/18:1(11Z)/18:3(6Z,9Z,12Z)) (SMP0073949); De Novo Triacylglycerol Biosynthesis TG(16:0/18:1(11Z)/18:3(9Z,12Z,15Z)) (SMP0073950); De Novo Triacylglycerol Biosynthesis TG(16:0/18:1(11Z)/18:4(6Z,9Z,12Z,15Z)) (SMP0073951); De Novo Triacylglycerol Biosynthesis TG(16:0/18:1(11Z)/20:0) (SMP0073952); De Novo Triacylglycerol Biosynthesis TG(16:0/18:1(11Z)/20:1(11Z)) (SMP0073953); De Novo Triacylglycerol Biosynthesis TG(16:0/18:1(11Z)/20:2(11Z,14Z)) (SMP0073954); De Novo Triacylglycerol Biosynthesis TG(16:0/18:1(11Z)/20:3(5Z,8Z,11Z)) (SMP0073955); De Novo Triacylglycerol Biosynthesis TG(16:0/18:1(11Z)/20:3(8Z,11Z,14Z)) (SMP0073956); De Novo Triacylglycerol Biosynthesis TG(16:0/18:1(11Z)/20:4(5Z,8Z,11Z,14Z)) (SMP0073957); De Novo Triacylglycerol Biosynthesis TG(16:0/18:1(11Z)/20:4(8Z,11Z,14Z,17Z)) (SMP0073958); De Novo Triacylglycerol Biosynthesis TG(16:0/18:1(11Z)/20:5(5Z,8Z,11Z,14Z,17Z)) (SMP0073959); De Novo Triacylglycerol Biosynthesis TG(16:0/18:1(11Z)/22:0) (SMP0073960); De Novo Triacylglycerol Biosynthesis TG(16:0/18:1(11Z)/22:1(13Z)) (SMP0073961); De Novo Triacylglycerol Biosynthesis TG(16:0/18:1(11Z)/22:2(13Z,16Z)) (SMP0073962); De Novo Triacylglycerol Biosynthesis TG(16:0/18:1(11Z)/22:4(7Z,10Z,13Z,16Z)) (SMP0073963); De Novo Triacylglycerol Biosynthesis TG(16:0/18:1(11Z)/22:5(4Z,7Z,10Z,13Z,16Z)) (SMP0073964); De Novo Triacylglycerol Biosynthesis TG(16:0/18:1(11Z)/22:5(7Z,10Z,13Z,16Z,19Z)) (SMP0073965); De Novo Triacylglycerol Biosynthesis TG(16:0/18:1(11Z)/22:6(4Z,7Z,10Z,13Z,16Z,19Z)) (SMP0073966); De Novo Triacylglycerol Biosynthesis TG(16:0/18:1(11Z)/24:0) (SMP0073967); De Novo Triacylglycerol Biosynthesis TG(16:0/18:1(11Z)/24:1(15Z)) (SMP0073968); De Novo Triacylglycerol Biosynthesis TG(16:0/18:1(9Z)/18:1(9Z)) (SMP0073969); De Novo Triacylglycerol Biosynthesis TG(16:0/18:1(9Z)/18:2(9Z,12Z)) (SMP0073970); De Novo Triacylglycerol Biosynthesis TG(16:0/18:1(9Z)/18:3(6Z,9Z,12Z)) (SMP0073971); De Novo Triacylglycerol Biosynthesis TG(16:0/18:1(9Z)/18:3(9Z,12Z,15Z)) (SMP0073972); De Novo Triacylglycerol Biosynthesis TG(16:0/18:1(9Z)/18:4(6Z,9Z,12Z,15Z)) (SMP0073973); De Novo Triacylglycerol Biosynthesis TG(16:0/18:1(9Z)/20:0) (SMP0073974); De Novo Triacylglycerol Biosynthesis TG(16:0/18:1(9Z)/20:1(11Z)) (SMP0073975); De Novo Triacylglycerol Biosynthesis TG(16:0/18:1(9Z)/20:2(11Z,14Z)) (SMP0073976); De Novo Triacylglycerol Biosynthesis TG(16:0/18:1(9Z)/20:3(5Z,8Z,11Z)) (SMP0073977); De Novo Triacylglycerol Biosynthesis TG(16:0/18:1(9Z)/20:3(8Z,11Z,14Z)) (SMP0073978); De Novo Triacylglycerol Biosynthesis TG(16:0/18:1(9Z)/20:4(5Z,8Z,11Z,14Z)) (SMP0073979); De Novo Triacylglycerol Biosynthesis TG(16:0/18:1(9Z)/20:4(8Z,11Z,14Z,17Z)) (SMP0073980); De Novo Triacylglycerol Biosynthesis TG(16:0/18:1(9Z)/20:5(5Z,8Z,11Z,14Z,17Z)) (SMP0073981); De Novo Triacylglycerol Biosynthesis TG(16:0/18:1(9Z)/22:0) (SMP0073982); De Novo Triacylglycerol Biosynthesis TG(16:0/18:1(9Z)/22:1(13Z)) (SMP0073983); De Novo Triacylglycerol Biosynthesis TG(16:0/18:1(9Z)/22:2(13Z,16Z)) (SMP0073984); De Novo Triacylglycerol Biosynthesis TG(16:0/18:1(9Z)/22:4(7Z,10Z,13Z,16Z)) (SMP0073985); De Novo Triacylglycerol Biosynthesis TG(16:0/18:1(9Z)/22:5(4Z,7Z,10Z,13Z,16Z)) (SMP0073986)

Protein: Dihydroxyacetone phosphate acyltransferase (gene GNPAT, UniProt A4IF87, BMDBP00212) (part 22 of 47)